MNXR155323: core oligosaccharide lipid A transport via ABC system periplasm

Reaction: Core oligosaccharide lipid A with laurate (MNXM148996) [side 1] + H(+) (MNXM1) [side 2] + ADP (MNXM40333) [side 2] + phosphate (MNXM9) [side 2] = Core oligosaccharide lipid A with laurate (MNXM148996) [side 2] + ATP (MNXM3) [side 2] + H2O (WATER) [side 2]
Mass and charge balanced. Transport between compartments.
Compounds:
- Core oligosaccharide lipid A with laurate (MNXM148996; biggM:colipaB)
- H(+) (MNXM1; mnx:PROTON), H, charge 1, SMILES [H+]
- ADP (MNXM40333; chebi:456216), C10H12N5O10P2, charge -3, SMILES NC1=NC=NC2=C1N=CN2[C@@H]1O[C@H](COP(=O)([O-])OP(=O)([O-])[O-])[C@@H](O)[C@H]1O
- phosphate (MNXM9; chebi:43474), HO4P, charge -2, SMILES [H]OP(=O)([O-])[O-]
- ATP (MNXM3; chebi:30616), C10H12N5O13P3, charge -4, SMILES NC1=NC=NC2=C1N=CN2[C@@H]1O[C@H](COP(=O)([O-])OP(=O)([O-])OP(=O)([O-])[O-])[C@@H](O)[C@H]1O
- H2O (WATER; mnx:WATER), H2O, charge 0, SMILES [H]O[H]

The same reaction in each source database:
- BiGG COLIPABabcpp (core oligosaccharide lipid A transport via ABC system periplasm): ADP C10H12N5O10P2 [cytosol] + H+ [cytosol] + Phosphate [cytosol] + Core oligosaccharide lipid A with laurate C159H256N2O88P4 [periplasm] = ATP C10H12N5O13P3 [cytosol] + H2O H2O [cytosol] + Core oligosaccharide lipid A with laurate C159H256N2O88P4 [cytosol]
